Pyruvate Metabolism in Escherichia coli UMN026
Subsystem of iECUMN_1333, a genome-scale metabolic model of Escherichia coli UMN026. It holds 11 reactions and 38 genes.

reaction | equation | compartment | EC | gene rule | PMID
Acetyl-CoA synthetase | Acetate + ATP + CoA -> Acetyl-CoA + AMP + Diphosphate | cytosol | 6.2.1.1 | acs [ECUMN_4605] | -
Acetaldehyde dehydrogenase (acetylating) | Acetaldehyde + CoA + NAD+ <-> Acetyl-CoA + H+ + NADH | cytosol | 1.2.1.10 | mhpF [ECUMN_0394] or adhE [ECUMN_1538] | -
Pyruvate synthase | CoA + 2 Flavodoxin semi oxidized + Pyruvate <-> Acetyl-CoA + CO2 + 2 Flavodoxin reduced + H+ | cytosol | - | (fldA [ECUMN_0770] and ydbK [ECUMN_1644]) or (fldB [ECUMN_3237] and ydbK [ECUMN_1644]) | -
Phosphotransacetylase | Acetyl-CoA + Phosphate <-> Acetyl phosphate + CoA | cytosol | 2.3.1.8 | pta [ECUMN_2636] or eutI [ECUMN_2770] | -
Acetate kinase | Acetate + ATP <-> Acetyl phosphate + ADP | cytosol | 2.7.2.15, 2.7.2.1 | tdcD [ECUMN_3599] or ackA [ECUMN_2635] or purT [ECUMN_2146] | -
Alcohol dehydrogenase (ethanol) | Ethanol + NAD+ <-> Acetaldehyde + H+ + NADH | cytosol | 1.1.1.71, 1.1.1.1 | adhP [ECUMN_1733] or adhE [ECUMN_1538] or frmA [ECUMN_0399] | -
D-lactate dehydrogenase | D-Lactate + NAD+ <-> H+ + NADH + Pyruvate | cytosol | 1.1.1.28 | dld [ECUMN_2467] or ldhA [ECUMN_1647] | -
Pyruvate formate lyase | CoA + Pyruvate -> Acetyl-CoA + Formate | cytosol | 2.3.1.54 | (pflA [ECUMN_1095] and pflB [ECUMN_1096]) or (pflA [ECUMN_1095] and tdcE [ECUMN_3598]) or (pflD [ECUMN_4482] and pflC [ECUMN_4483]) or ((pflA [ECUMN_1095] and pflB [ECUMN_1096]) and yfiD [ECUMN_2904]) | -
Formate-hydrogen lyase | Formate + H+ -> CO2 + Hydrogen | cytosol | - | (fdhF [ECUMN_4615] and (hyfA [ECUMN_2794] and hyfB [ECUMN_2795] and hyfC [ECUMN_2796] and hyfD [ECUMN_2797] and hyfE [ECUMN_2798] and hyfF [ECUMN_2799] and hyfG [ECUMN_2800] and hyfH [ECUMN_2801] and hyfI [ECUMN_2802] and hyfJ [ECUMN_2803])) or (fdhF [ECUMN_4615] and (hycG [ECUMN_3041] and hycF [ECUMN_3042] and hyfG [ECUMN_2800] and hycD [ECUMN_3044] and hycC [ECUMN_3045] and hycB [ECUMN_3046])) | - Closed in the default model.
Pyruvate flavodoxin oxidoreductase | CoA + Flavodoxin (oxidized) - obsolete + H+ + Pyruvate -> Acetyl-CoA + CO2 + Flavodoxin (reduced) - obsolete | cytosol | 1.2.7.-, 1.2.7.1 | (fldA [ECUMN_0770] and ydbK [ECUMN_1644]) or (fldB [ECUMN_3237] and ydbK [ECUMN_1644]) | -
Oxaloacetate decarboxylase | H+ + Oxaloacetate -> CO2 + Pyruvate | cytosol | 4.1.1.3, 1.1.1.38, 1.1.1.40 | eda [ECUMN_2147] | -